References for The Putative TRP-like Channel (P-TRPL-Ch) Family (TC 1.A.131)
============================================================

Garifulina, A., T. Friesacher, M. Stadler, E.M. Zangerl-Plessl, M. Ernst, A. Stary-Weinzinger, A. Willam, and S. Hering. (2022). β subunits of GABA receptors form proton-gated chloride channels: Insights into the molecular basis. Commun Biol 5: 784.
Koyano, T., T. Fujimoto, K. Onishi, M. Matsuyama, M. Fukushima, and K. Kume. (2023). Pkd2, mutations linking to autosomal dominant polycystic kidney disease, localizes to the endoplasmic reticulum and regulates calcium signaling in fission yeast. Genes Cells. [Epub: Ahead of Print]
Wang, H., Q. Chen, S. Zhang, and L. Lu. (2021). A Transient Receptor Potential-like Calcium Ion Channel in the Filamentous Fungus. J Fungi (Basel) 7:.